One subsystem of iECO111_1330, a genome-scale metabolic model of Escherichia coli O111:H- str. 11128: 4 reactions and 6 genes.

- N Acetyl D galactosamine 6 phosphate + H2O → D Galactosamine 6 phosphate + Ammonium in the cytosol. D Galactosamine 6 phosphate isomerase, encoded by agaI [ECO111_3965]. MetaNetX MNXR95236.
- D Galactosamine 6 phosphate + H2O → Ammonium + D-Tagatose 6-phosphate in the cytosol. N Acetyl D Galactosamine 6 phosphate isomerase (EC 5.3.1.-), encoded by agaI [ECO111_3965]. Rhea 47683, 47681; KEGG R08365; MetaNetX MNXR99931.
- H2O + Raffinose → D-Fructose + Melibiose in the periplasm. Raffinose hydrolase (EC 3.2.1.26), encoded by ECO111_3098. MetaNetX MNXR143330.
- D Galactosamine [periplasm] + Phosphoenolpyruvate [cytosol] → D Galactosamine 6 phosphate [cytosol] + Pyruvate [cytosol]. D Galactosamine transport via PEPPyr  periplasm, encoded by ECO111_3958 and agaB [ECO111_3962] and agaC [ECO111_3963] and agaD [ECO111_3964]. MetaNetX MNXR99932.

Genes: agaI, ECO111_3098, ECO111_3958, agaB, agaC, agaD

Subsystem: Alternate Carbon source